Representative image describing the role of the NOTCH/JAG1 pathway in AML-MSCs of a model describing MSCs in human BM niche
Bone Marrow-Derived Mesenchymal Stromal Cells: A Novel Target to Optimize Hematopoietic Stem Cell Transplantation Protocols in Hematological Malignancies and Rare Genetic Disorders. Stefania Crippa, et al. J Clin Med. 2020 Jan;9(1):2. PMC7019991, F2

Representative image describing the role of the NOTCH/JAG1 pathway in AML-MSCs of a model describing MSCs in human BM niche. NOTCH/JAG1 signaling plays a fundamental role in the MSC-dependent control of tumor initiation, growth, and chemoresistance. NOTCH1, JAG1, and HES1 are overexpressed in AML-MSCs, promoting survival of tumor cells treated with chemotherapeutic agents. Abbreviations: NOTCH—Notch Homolog 1, Translocation-Associated; JAG1—of jagged canonical Notch ligand 1; AML-MSCs—acute myeloid leukemia derived mesenchymal stroma cells; MSC—mesenchymal stromal cells; BM—bone marrow; HES1—hairy and enhancer of split 1; KITLG—KIT ligand; LSCs—leukemic stem cells; HSPCs—hematopoietic stem and progenitor cells.

Automatic matches of the figure's words to Homo sapiens gene names (unchecked): CD34, JAG1, KITLG, HES1
